SynGO synapse annotation of Cltc
GO-CAM causal activity model. Organism: Mus musculus.
Rationale: The authors use super resolution structured illumination microscopy (fig 10 and 11) to localize clathrin-hevay chain (CHC) to the area surrounding both the bassoon-labeled active zone and the RIBEYE-immunolabeled synaptic ribbon in mouse photoreceptor synapses. The authors use multiple well-characterized antibodies against CHC for these localization studies. In fig 12 they use immunogold labelling to reveal CHC localization to the plasma membrane in close proximity to the synaptic ribbon). The immunogold labeling experiments confirm the previously shown immunofluorescence labeling data and demonstrate the enrichment of CHC-V1 in the periactive zone of the photoreceptor ribbon synapse. 22/5/2017 Pim - The "extrinsic" membrane association is derived from the absense of TM or lipid anchors and the known interaction of clathrin to transmembrane cargo adapter molecules (not shown in this paper). 15/11/2017 Pim - For PMID:23785143 I allow annotation to term 'presynaptic endocytic zone' because the authors claim this as an experimental finding. The title states "A local, periactive zone endocytic machinery at photoreceptor synapses in close vicinity to synaptic ribbons" - I removed the reference to "extrinsic" membrane association since this interaction might be indirect.. Experimental description: From legend to fig 10, "The 0.5 μm thin sections of the mouse retina..." From legend to fig 11, "The 0.5 μm thin sections from mouse retina..." From legend to fig 12, "Ultrathin sections of the mouse retina..."
Gene products: Cltc

Annotated activities:
1. activity of Cltc [electron microscopy, immunodetection assay, super-resolution microscopy: PMID 23785143]
   occurs in: presynaptic endocytic zone membrane (part of photoreceptor ribbon synapse) [PMID 23785143]